Organism: Burkholderia pseudomallei (strain 1106a)

Sub-pathway: L-methionine from L-homocysteine (MetE route)
Step 1 of 1: 5-methyltetrahydropteroyltriglutamate--homocysteine methyltransferase, gene metE (BURPS1106A_2985), UniProt A3NY08, EC 2.1.1.14
  5-methyltetrahydropteroyltri-L-glutamate + L-homocysteine = tetrahydropteroyltri-L-glutamate + L-methionine [RHEA:21196]
  Cofactors: Zn(2+)
  Evidence for the pathway: by sequence model

Sub-pathway: O-succinyl-L-homoserine from L-homoserine
Step 1 of 1: Homoserine O-succinyltransferase, gene metXS (BURPS1106A_0192), UniProt A3NQ54, EC 2.3.1.46
  L-homoserine + succinyl-CoA = O-succinyl-L-homoserine + CoA [RHEA:22008]
  Location: Cytoplasm
  Evidence for the pathway: by sequence model

Pathway: L-methionine biosynthesis via de novo pathway (amino-acid biosynthesis) in Burkholderia pseudomallei (strain 1106a).
